The apical complex and the fusion events required for rhoptry discharge

Organism: Plasmodium falciparum 3D7
Source: Malaria Parasite Metabolic Pathways (MPMP)

Category: Cell-Cell Interactions > Invasion

Proteins in the map:
- Fer2: PF3D7_1455600 (ferlin, putative)
- Map-1 (EC 2.7.11.24): PF3D7_1431500 (mitogen-activated protein kinase 1)
- Map-2 (EC 2.7.11.24): PF3D7_1113900 (mitogen-activated protein kinase 2)
- Nd6: PF3D7_0508500 (nd6 protein, putative)
- Nd9: PF3D7_1232700 (Nd9 protein)
- NdP1: PF3D7_1140900 (ndp1 protein, putative)
- NdP2: PF3D7_0603800 (NdP2 protein, putative)
- RASP2: PF3D7_0210600 (cytosolically exposed rhoptry leaflet interacting protein, protein CERLI1)
- trafficking protein particle complex subunit 13: PF3D7_0501900 (trafficking protein particle complex subunit 13, putative)
